Polyamine: A Potent Ameliorator for Plant Growth Response and Adaption to Abiotic Stresses Particularly the Ammonium Stress Antagonized by Urea
Polyamine: A Potent Ameliorator for Plant Growth Response and Adaption to Abiotic Stresses Particularly the Ammonium Stress Antagonized by Urea. Song Sheng, et al. Front Plant Sci. 2022;13:783597. PMC8988247, F2

A proposed model of PA-participated signaling pathway in plants for urea-elicited alleviation of ammonium stress. Heterotrimeric guanine nucleotide-binding proteins (G-protein) anchor to the inner leaflet of the plasma membrane and are coupled to a putative G-protein-coupled receptor (GPCR) specific for external urea. The GPCR recognizes and binds to urea, leading to its conformation change for the activation of the G-protein(s), by which a membrane-bound adenylyl cyclase (AC) is activated to generate a second messenger cAMP. Increased cAMP activates downstream some unknown molecular component(s) to eventually modify biosynthesis pathways for PA production; the increased cAMP might also activate cAMP-dependent protein kinase to directly modulate the stress response. The subsequent activation of phospholipase C or D (PLC or PLD) by PAs promotes the generation of PIP2-derived signal molecule IP3/DAG and/or phosphatidic acid in the cytosol, resulting in the activation of an unknown inner membrane ion-channel(s) for Ca2+ release. An increase in cytosolic Ca2+ will initiate different cellular processes for specifically regulating plant growth and development under given conditions, e.g., NH4+-stress with the presence of urea. This model postulated for PA-involved urea-antagonized NH4+-stress is based on our recent findings (; ) and intensive surveys of related publications cited in this study. PIP2, phosphatidylinositol 4,5-bisphosphate; IP3, inositol-triphosphate; DAG, diacylglycerol.
